Genome-Wide Transcriptome Analysis Reveals that Cadmium Stress Signaling Controls the Expression of Genes in Drought Stress Signal Pathways in Rice
Genome-Wide Transcriptome Analysis Reveals that Cadmium Stress Signaling Controls the Expression of Genes in Drought Stress Signal Pathways in Rice. Youko Oono, et al. PLoS One. 2014;9(5):e96946. PMC4016200, F6

Many abiotic stress-related transcription factors including DREB, bZIP and NAC may function in the signal transduction pathway under Cd exposure. These TFs may regulate the expression of many downstream genes for stress tolerance and responses.
